A KEGG ortholog group

## Diseases
Osteopetrosis (H00436)

## Functional classification
KEGG Orthology (KO) > Brite Hierarchies > Protein families: genetic information processing > Membrane trafficking
KEGG Orthology (KO) > Brite Hierarchies > Protein families: signaling and cellular processes > Domain-containing proteins not elsewhere classified
Membrane trafficking > Protein recycling > Others > Others
Domain-containing proteins not elsewhere classified > Phox homology (PX) domain-containing proteins > Sorting nexins

This ortholog is sorting nexin-10/11.
KEGG ortholog K17924
Symbol: SNX10_11

## Genes in model organisms
Homo sapiens (human): SNX10, SNX11
Mus musculus (house mouse): Snx10, Snx11
Rattus norvegicus (rat): Snx10, Snx11
Danio rerio (zebrafish): snx10a, snx11, snx10b

## Cross-references
COG: COG5391

## References
Chen Y et al. A SNX10/V-ATPase pathway regulates ciliogenesis in vitro and in vivo. Cell Res 22:333-45 (2012) doi:10.1038/cr.2011.134
Xu J et al. Structure of sorting nexin 11 (SNX11) reveals a novel extended phox homology (PX) domain critical for inhibition of SNX10-induced vacuolation. J Biol Chem 288:16598-605 (2013) doi:10.1074/jbc.M112.449306
